Relations of Homo sapiens TOP1 in PhosphoSitePlus, through Pathway Commons

TOP1 has its phosphorylation controlled by ABL1 [PMID 15448168, 25814448]; CDK1 [PMID 18408216, 18452278, 19413330, 20068231, 21406692, 21712546 and 8 more]; CSNK2A1 [PMID 8060534, 18408216, 19651622, 20068231, 20164059, 20860994 and 21 more]; PRKCA [PMID 18408216, 20068231, 25159151, 27251275]; PRKDC [PMID 8060534, 18408216, 19651622, 20068231, 20164059, 20860994 and 18 more].